Organism: Homo sapiens
Source: Ramilowski location, location

Members (262):
ACRBP, ACRV1, ADAM15, AGFG1, AIMP1, AKAP3, AMBRA1, AMPH, AP1B1, AP1G1, AP1M1, AP1M2, AP3B1, AP3B2, ARC, ARCN1, ARHGAP30, ARL14, ARRB1, ARRB2, ASTL, ATG9A, ATG9B, ATM, ATP8A1, CAPN11, CCDC88A, CD46, CDK16, CHGA, CHIC2, CLCN3, CLINT1, CLK3, CLU, CLVS1, CLVS2, CNST, COPA, COPB1, COPB2, COPE, COPG1, COPG2, COPZ1, COPZ2, CORO1A, CPA3, CPE, CUZD1
DAB2, DAPK2, DBH, DBNL, DEFA5, DENND1A, DENND1B, DENND1C, DMXL2, DOC2A, DPP7, DTNBP1, DUSP16, ECPAS, ECRG4, ENTPD4, EPN2, EPN3, EQTN, ESD, EXOC3L1, FAM3C, FES, FGFR1, FGFR2, FGFR3, FMNL1, FNBP1, FYCO1, GABARAP, GABARAPL1, GABARAPL2, GAD2, GNAS, GRIP1, HCK, HERC3, HIP1, HIP1R, ICA1, IFT74, IL33, INPP5B, IRGM, IST1, KDR, KLHL12, LGI3, MAP1LC3A, MAP1LC3B
MAP1LC3B2, MAP1LC3C, MAPKAP1, MYO1E, MYO6, MYRIP, NBR1, NECAP1, NECAP2, NEU1, NKD2, NOSTRIN, NPTX1, NTS, OCRL, OTOF, OVGP1, PATE4, PCSK1, PCSK2, PDGFRB, PHETA1, PHETA2, PICALM, PIK3C2A, PLA2G4A, PRG2, PRSS16, PTPN23, PTPRN2, RAB10, RAB11A, RAB11B, RAB11FIP1, RAB11FIP4, RAB14, RAB20, RAB22A, RAB23, RAB25, RAB26, RAB31, RAB32, RAB35, RAB37, RAB38, RAB39A, RAB43, RAB6B, RAB7A
RAB7B, RAB8A, RAB8B, RAB9A, RAB9B, RABAC1, RABEP1, RACGAP1, RILP, RIN3, RND2, RPH3AL, SCAMP5, SCAP, SCG3, SCGN, SCN8A, SCYL2, SEC13, SEC23IP, SEC31A, SEC31B, SEMA4C, SH3BP4, SLA2, SLC17A5, SLC17A6, SLC17A7, SLC17A8, SLC30A3, SLC30A8, SLC6A17, SNAPIN, SNTB2, SNX9, SOCS1, SPACA3, SPACA4, SPAG8, SPAG9, SPESP1, SPRED2, SPX, SQSTM1, SREBF1, SREBF2, SRGAP2, STX17, STX1A, STXBP5
SV2A, SV2B, SV2C, SVOP, SYBU, SYCN, SYN3, SYNGR3, SYNPR, SYP, SYT1, SYT10, SYT11, SYT12, SYT2, SYT3, SYT4, SYT5, SYT6, SYT7, SYT8, SYT9, SYTL4, TBC1D2, TBC1D25, TBC1D7, TECPR1, TEPSIN, TEX22, TLR1, TLR6, TLR7, TLR9, TM9SF1, TMED10, TMED2, TMED3, TMED7, TMEM163, TMEM74, TNK2, TP53INP1, TP53INP2, TPRG1L, TRAF7, TRIM36, TRIM9, TSSK1B, UNC93B1, USP6NL
VAMP1, VAMP2, VAMP7, VEZT, VGF, VMA21, VPS11, VTI1A, WIPI1, YIPF5, ZFYVE21, ZNRF1

Category: cytoplasmic vesicle